# mitogen-activated protein kinase 1
Class: enzyme
Family: ERK subfamily
Genes: human MAPK1; mouse Mapk1; rat Mapk1

Ligands:
1. ERK inhibitor II (inhibitor, inhibition; pKi 6.8; human; PMID 16139248)
2. ERK inhibitor III (inhibitor, binding; pKd 4.9; human; PMID 17000106)
3. MK-8353 (inhibitor, inhibition, selective; pIC50 8.1; human; PMID 29467321)
4. SCH772984 (inhibitor, inhibition, selective; pIC50 8.4; human; PMID 23614898)
5. SCH772984 (inhibitor, inhibition, selective; pIC50 9.0; human; PMID 23614898)
6. VTX-11e (inhibitor, inhibition; pKi 8.7; human; PMID 19827834)
7. beroterkib (inhibitor, inhibition; pIC50 8.6; human; PMID 34387469)
8. compound 27 [PMID: 29775310] (inhibitor, inhibition, selective; pIC50 8.5; human; PMID 29775310)
9. edaxeterkib (inhibitor, inhibition; pIC50 7.3; human)
10. laduviglusib (inhibitor, inhibition; pIC50 5.0; human; PMID 12606497)
11. ravoxertinib (inhibitor, inhibition, selective; pIC50 7.8-8.5; human; PMID 27227380)
12. rineterkib (inhibitor, inhibition; pIC50 10.6; human)
13. sonvuterkib (inhibitor, inhibition; pIC50 9.3; human)
14. tizaterkib (inhibitor, inhibition; pIC50 9.2; human; PMID 33273059)
15. ulixertinib (inhibitor, inhibition; pIC50 9.5; human; PMID 25977981)